Reaction: NADH + H+ + 1,4-Benzoquinone <-> NAD+ + Hydroquinone (SABIO-RK)

Archaeoglobus fulgidus: NAD(P)H dehydrogenase (quinone) (EC 1.6.5.2), AF_0343 (O29904). Source: WrbA from Escherichia coli and Archaeoglobus fulgidus is an NAD(P)H:quinone oxidoreductase (PMID 16672604).
  1,4-Benzoquinone + H+ + NADH => Hydroquinone + NAD+; cofactor Riboflavin-5-phosphate; rate law Michaelis-Menten; recombinant; pH 7.2, 37 °C; kcat 3200 ± 130 s^-1, Km(1,4-Benzoquinone) 3.7e-05 ± 3.6e-06 M, kcat/Km(1,4-Benzoquinone) 8.6e+07 ± 9e+05 M^-1 s^-1, concentration(NADH) 0.0002 M
Arthrobacter nicotinovorans: nicotine blue oxidoreductase (EC 1.1.1.328), nboR (Q93NF6). Source: An NAD(P)H-nicotine blue oxidoreductase is part of the nicotine regulon and may protect Arthrobacter nicotinovorans from oxidative stress during nicotine catabolism (PMID 17293530).
  NADH + 1,4-Benzoquinone + H+ => Hydroquinone + NAD+; cofactor Riboflavin-5-phosphate; recombinant; pH 7.1; concentration(1,4-Benzoquinone) 5e-06 to 0.001 M, specific enz. activity 0.008946 ± 0.0002532 mol s^-1 g^-1, Km(1,4-Benzoquinone) 8.83e-06 ± 7.3e-07 M, concentration(unknown compound) 0.0015 mg/ml, Vmax/Km(1,4-Benzoquinone) 2.219 s^-1, concentration(NADH) 0.0002 M
Enterococcus faecalis: NADH peroxidase (EC 1.11.1.1), npr (P37062). Source: Quinone reductase reaction catalyzed by Streptococcus faecalis NADH peroxidase (PMID 7756294).
  NADH + 1,4-Benzoquinone + H+ => Hydroquinone + NAD+; rate law Michaelis-Menten; pH 7.5, 25 °C; Km(1,4-Benzoquinone) 4.1e-06 ± 1.1e-06 M, kcat 2.4 ± 0.5 s^-1, kcat/Km(1,4-Benzoquinone) 6e+05 ± 1.8e+05 M^-1 s^-1
Escherichia coli: NAD(P)H dehydrogenase (quinone) (EC 1.6.5.2), wrbA (P0A8G6). Source: WrbA from Escherichia coli and Archaeoglobus fulgidus is an NAD(P)H:quinone oxidoreductase (PMID 16672604).
  1,4-Benzoquinone + H+ + NADH => Hydroquinone + NAD+; cofactor Riboflavin-5-phosphate; rate law Michaelis-Menten; recombinant; pH 7.2, 37 °C; concentration(NADH) 0.0002 M, Km(1,4-Benzoquinone) 5.8e-06 ± 1.2e-07 M, kcat 370 ± 1.7 s^-1, kcat/Km(1,4-Benzoquinone) 6.4e+07 ± 1.4e+06 M^-1 s^-1